EC 2.4.1.335: dolichyl N-acetyl-alpha-D-glucosaminyl phosphate 3-beta-D-2,3-diacetamido-2,3-dideoxy-beta-D-glucuronosyltransferase

Class: Transferases (EC 2.-.-.-) > Glycosyltransferases (EC 2.4.-.-) > Hexosyltransferases (EC 2.4.1.-)
Reaction catalysed:
- an archaeal dolichyl N-acetyl-alpha-D-glucosaminyl phosphate + UDP-2,3-diacetamido-2,3-dideoxy-alpha-D-glucuronate = an archaeal dolichyl 3-O-(2,3-diacetamido-2,3-dideoxy- beta-D-glucuronosyl)-N-acetyl- alpha-D-glucosaminyl phosphate + UDP + H(+)
Rhea reactions: an archaeal dolichyl N-acetyl-alpha-D-glucosaminyl phosphate + UDP-2,3-diacetamido-2,3-dideoxy-alpha-D-glucuronate = an archaeal dolichyl 3-O-(2,3-diacetamido-2,3-dideoxy- beta-D-glucuronosyl)-N-acetyl- alpha-D-glucosaminyl phosphate + UDP + H(+) (RHEA:47596)
Comments:
- The enzyme, characterized from the methanogenic archaeon Methanococcus voltae, participates in the N-glycosylation of proteins.
- Dolichol used by archaea is different from that used by eukaryotes; it is much shorter (C55-C60), it is alpha,omega-saturated and it may have additional unsaturated positions in the chain.
Pathways recorded on its proteins:
- Cell surface structure biogenesis; S-layer biogenesis (1)
- Protein modification; protein glycosylation (1)

Swiss-Prot proteins (1 in 1 organisms):
- Methanococcus voltae: aglC (B3VA59)
